CCNE1 (cyclin E1)
Homo sapiens, PhosphoSitePlus regulatory sites

Protein type: Activator; Cell cycle regulation; Nuclear receptor co-regulator
UniProt: P24864

Modified sites with a known effect (4):
- T77 phosphorylation: DPCSLIPtPDKEDDD | function: protein degradation; molecular association, regulation | protein binding: FBXW7 (induced) | PMID 14536078; 15364936; 17434132
- S387 phosphorylation: LSEQNRAsPLPSGLL | function: protein degradation | PMID 14536078
- T395 phosphorylation: PLPSGLLtPPQSGKK | function: protein degradation; molecular association, regulation; ubiquitination | process: cell cycle regulation | protein binding: FBXW7 (induced); SKP2 (induced) | note: association in vitro and in vivo; T380 of cyclin E is necessary for for ubiquination and targeting to the proteosome. | PMID 10500095; 10652300; 11237742; 15364936; 17434132; 19561641; 8861947
- S399 phosphorylation: GLLTPPQsGKKQSSG | function: activity, induced; protein degradation; molecular association, regulation; intracellular localization | process: cell cycle regulation | protein binding: FBXW7 (induced) | note: decreased CCNE1 stabilization (abundance) | PMID 14536078; 15364936; 17434132; 28137908
